17-(4'-ethynyldimethylbenzylamine)-17-testosterone
Homo sapiens, Comparative Toxicogenomics Database, MeSH C560081

17-(4'-ethynyldimethylbenzylamine)-17-testosterone binds to protein:
- AR (PMID 21334280)
